# mmu-miR-100-5p

Organism: Mus musculus
Source: miRTarBase
Content: experimentally tested microRNA to target interactions; genes are those of the organism named

Weak evidence from HITS-CLIP, PMID 21258322 (3):
Asxl2, Comp, Slc35d2

Weak evidence from HITS-CLIP, PMID 23597149 (1):
Grik3
